Reaction: all-trans-zeaxanthin (MNXM1364630) + NAD(P)H (MNXM162231) + O2 (MNXM735438) = NAD(P) (MNXM137) + all-trans-antheraxanthin (MNXM586) + H2O (WATER)
Not balanced or not checked.
Compounds:
- all-trans-zeaxanthin (MNXM1364630; chebi:27547), C40H56O2, charge 0, SMILES CC1=C(/C=C/C(C)=C/C=C/C(C)=C/C=C/C=C(C)/C=C/C=C(C)/C=C/C2=C(C)C[C@@H](O)CC2(C)C)C(C)(C)C[C@H](O)C1
- NAD(P)H (MNXM162231; metacycM:NADH-P-OR-NOP), C21H26N7O14P2*, charge -2, SMILES [*]O[C@@H]1[C@H](O)[C@@H](COP(=O)([O-])OP(=O)([O-])OC[C@H]2O[C@@H](N3C=CCC(C(N)=O)=C3)[C@H](O)[C@@H]2O)O[C@H]1N1C=NC2=C1N=CN=C2N
- O2 (MNXM735438; chebi:15379), O2, charge 0, SMILES O=O
- NAD(P) (MNXM137; metacycM:NAD-P-OR-NOP), C21H25N7O14P2*, charge -1, SMILES [*]O[C@@H]1[C@H](O)[C@@H](COP(=O)([O-])OP(=O)([O-])OC[C@H]2O[C@@H]([N+]3=CC=CC(C(N)=O)=C3)[C@H](O)[C@@H]2O)O[C@H]1N1C=NC2=C(N)N=CN=C21
- all-trans-antheraxanthin (MNXM586; chebi:27867), C40H56O3, charge 0, SMILES CC1=C(/C=C/C(C)=C/C=C/C(C)=C/C=C/C=C(C)/C=C/C=C(C)/C=C/[C@@]23O[C@]2(C)C[C@@H](O)CC3(C)C)C(C)(C)C[C@H](O)C1
- H2O (WATER; mnx:WATER), H2O, charge 0, SMILES [H]O[H]

The same reaction in each source database:
- ModelSEED: O2 + H+ + Zeaxanthin + NADH-P-OR-NOP = H2O + Antheraxanthin + NAD-P-OR-NOP

Names: zeaxanthin,NAD(P)H:oxygen oxidoreductase; RXN-7978.c; Zea-epoxidase; zeaxanthin epoxidase; RXN-7978.d; RXN-7978.e
EC numbers: 1.14.13.90 (Transferred entry: 1.14.15.21)
Source identifiers: ModelSEED rxn24540, ModelSEED rxn24541, ModelSEED rxn38443
MetaNetX MNXR177047
